Organism: Bacillus subtilis 168
Source: SubtiWiki

Genes in order:
1. sigI (BSU_13450): RNA polymerase sigma factor SigI
2. rsgI (BSU_13460): anti-sigma factor

Sigma factor: sigA, sigI
Activated by: walR

Operon: sigI to rsgI operon
